Type: protein
Organism: Homo sapiens

Curated causal relations that act on it:
- PRKG1 (cGMP-dependent protein kinase 1) up-regulates the activity of [this protein] by phosphorylation at Ser46 (KDWKTRLsYFLQNSS), Ser64 (KPKTGKKsKQQAFIK).
  Evidence (PMID 14608379; in vitro): Thus, PKGI-alpha binds to, phosphorylates and activates RGS-2, attenuating receptor-mediated vascular contraction.

Regulated entity: RGS2
Identifier: P41220
Protein name: Regulator of G protein signaling 2